MNXR205942: reaction in the MetaNetX namespace

Reaction: 2 L-leucine + L-tryptophan = Leucyl-Leucyl-Tryptophan + 2 H2O
Mass and charge balanced.

The same reaction in each source database:
- VMH LEULEUTRPr: 2 Water + Leucyl-Leucyl-Tryptophan => 2 L-leucine + L-tryptophan
